A biosynthetic gene cluster
Organism: Streptomyces sp. MP39-85 (NCBI taxon 639006)
Biosynthetic class: PKS, Type I
Locus: FJ872525.1. Evidence linking the locus to the compound: Knock-out studies
Annotation: completeness complete, quality questionable.

Genes, in cluster order
- ACO94480.1 (190 aa, - strand): putative lipoprotein
- ACO94481.1 (182 aa, - strand): hypothetical protein
- mlaH (ACO94482.1; 951 aa, + strand): LuxR-type transcriptional regulator. role: regulation
- mlaA1 (ACO94483.1; 6383 aa, + strand): polyketide synthase type I. role: precursor biosynthesis (shown by knock-out); domain order PKS_KS(Hybrid-KS) - PKS_AT - ACP - PKS_KS(Modular-KS) - PKS_AT - PKS_DH - PKS_KR - PKS_PP - PKS_KS(Modular-KS) - PKS_AT - PKS_DH - PKS_KR - PKS_PP - PKS_KS(Modular-KS) - PKS_AT - PKS_DH - PKS_KR - ACP - PKS_Docking_Cterm
- mlaA2 (ACO94484.1; 1043 aa, + strand): polyketide synthase type I. role: precursor biosynthesis; domain order PKS_Docking_Nterm - PKS_KS(Modular-KS) - PKS_AT - PKS_DH
- mlaI (ACO94485.1; 363 aa, - strand): glycine oxidase/FAD-dependent oxidoreductase. role: precursor biosynthesis; domains DAO
- mlaC (ACO94486.1; 695 aa, - strand): polyketide synthase type I. role: precursor biosynthesis; domain order PKS_KR - PKS_PP
- mlaU (ACO94487.1; 187 aa, - strand): putative NRPS accessory protein. role: precursor biosynthesis
- mlaB (ACO94488.1; 3530 aa, - strand): polyketide synthase type I. role: scaffold biosynthesis; domain order PKS_PP - PKS_KS(Modular-KS) - PKS_AT - PKS_DH - PKS_KR - PKS_PP - PKS_KS(Modular-KS) - PKS_AT - PKS_DH - PKS_KR - ACP
- mlaJ (ACO94489.1; 532 aa, - strand): putative AMP-dependent acyl-CoA synthetase/ligase. role: scaffold biosynthesis; domain order AMP-binding
- mlaK (ACO94490.1; 313 aa, + strand): acyltransferase. role: scaffold biosynthesis; domain order PKS_AT
- mlaS (ACO94491.1; 78 aa, - strand): peptidyl carrier protein. role: scaffold biosynthesis; domain order PP-binding
- mlaL (ACO94492.1; 504 aa, + strand): NRPS adenylation domain protein. role: activation / processing; domain order AMP-binding
- mlaM (ACO94493.1; 198 aa, - strand): TetR-type transcriptional regulator. role: regulation
- mlaN (ACO94494.1; 523 aa, + strand): MFS-type efflux pump. role: transport
- mlaO (ACO94495.1; 411 aa, - strand): P450 monooxygenase. role: tailoring; domains p450
- mlaD (ACO94496.1; 3365 aa, - strand): polyketide synthase type I. role: scaffold biosynthesis; domain order PKS_KS(Modular-KS) - PKS_AT - PKS_DH - PKS_KR - PKS_PP - PKS_KS(Modular-KS) - PKS_AT - PKS_DH - PKS_KR - PKS_PP - PKS_Docking_Cterm
- mlaP (ACO94497.1; 311 aa, - strand): putative L-amino acid amidase/proline iminopeptidase. role: scaffold biosynthesis; domains PF00561, Abhydrolase_6
- mlaG (ACO94498.1; 1992 aa, - strand): polyketide synthase type I. role: scaffold biosynthesis; domain order PKS_KS(Modular-KS) - PKS_AT - PKS_DH - PKS_KR - PKS_PP - Thioesterase
- mlaF (ACO94499.1; 3373 aa, - strand): polyketide synthase type I. role: scaffold biosynthesis; domain order PKS_Docking_Nterm - PKS_KS(Modular-KS) - PKS_AT - PKS_DH - PKS_KR - PKS_PP - PKS_KS(Modular-KS) - PKS_AT - PKS_DH - PKS_KR - ACP - PKS_Docking_Cterm
- mlaE (ACO94500.1; 1637 aa, - strand): polyketide synthase type I. role: scaffold biosynthesis; domain order PKS_Docking_Nterm - PKS_KS(Modular-KS) - PKS_AT - PKS_DH - PKS_KR - PKS_PP - PKS_Docking_Cterm
- mlaT (ACO94501.1; 88 aa, - strand): SimX2-like protein
- mlaQ (ACO94502.1; 256 aa, + strand): thioesterase type II. role: scaffold biosynthesis; domain order Thioesterase
- ACO94503.1 (238 aa, + strand): PlsC-type phospholipid/glycerol acyltransferase. predicted role: biosynthetic, additional

Assembly line
Module 1 on mlaA1 (PKS modular): ketosynthase - acyltransferase - ACP
Module 2 on mlaA1 (PKS modular): ketosynthase - acyltransferase - dehydratase - ketoreductase - ACP
Module 3 on mlaA1 (PKS modular): ketosynthase - acyltransferase - dehydratase - ketoreductase - ACP
Module 4 on mlaA1 (PKS modular): ketosynthase - acyltransferase - dehydratase - ketoreductase - ACP
Module 5 on mlaA2, mlaC (PKS modular): ketosynthase - acyltransferase - ketoreductase - ACP
Module 6 on mlaB (PKS modular): ketosynthase - acyltransferase - dehydratase - ketoreductase - ACP
Module 7 on mlaB (PKS modular): ketosynthase - acyltransferase - dehydratase - ketoreductase - ACP
Module 8 on mlaD (PKS modular): ketosynthase - acyltransferase - dehydratase - ketoreductase - ACP
Module 9 on mlaD (PKS modular): ketosynthase - acyltransferase - dehydratase - ketoreductase - ACP
Module 10 on mlaE (PKS modular): ketosynthase - acyltransferase - ketoreductase - ACP
Module 11 on mlaF (PKS modular): ketosynthase - acyltransferase - dehydratase - ketoreductase - ACP
Module 12 on mlaF (PKS modular): ketosynthase - acyltransferase - dehydratase - ketoreductase - ACP
Module 13 on mlaG (PKS modular): ketosynthase - acyltransferase - dehydratase - ketoreductase - thioesterase - ACP

References: PMID 19854930

This cluster makes ML-449 (MIBiG BGC0000097).

Compounds
- ML-449: C29H39NO3, 449.2930 Da; SMILES CCC/C=C/C=C/CC1C/C=C/C=C(/C=C/C=C/C(C(/C=C(/C=C/C=C/C(=O)N1)\C)O)O)\C; bioactivity: antibacterial, antifungal; database ids pubchem:102169033